SynGO synapse annotation of Itga8
GO-CAM causal activity model. Organism: Rattus norvegicus.
Rationale: Fig.12: "Electron microscopic localization of a8 immunoreactivity in dendrites in the hilus of the dentate gyrus" - "B A higher-magnification micrograph of a dendritic spine showing a8 immunoreactivity associated with the post-synaptic density (arrow) and structures resembling the spine apparatus (arrowhead)." Fig.13: "Ultrastructural localization of a8 labeling in dendrites in stratum radiatum of the CA3 region of the hippocampus - "a8 immunoreactivity is shown in a dendritic shaft (D) primarily associated with a density post-synaptic to an unlabeled terminal (LIT). B: Labeling for a8 is found in a spine (arrow) emanating from the shaft of a small dendrite. A second dendritic spine on the same dendrite is apparently unlabeled (open arrow)" - Based on the known transmembrane topology of the protein, the "integral component of ... membrane" term was chosen.. Experimental description: - "Sprague-Dawley rats (Hilltop Lab. Animals, Inc.) were used in these experiments. "

Annotated activities:
1. activity of Itga8 [PMID 8797161]
   occurs in: postsynaptic density membrane (part of glutamatergic synapse (part of hippocampal formation)) [PMID 8797161]

Gene products: Itga8